Complex: Srf-myogenin-E12 complex
Species: Mus musculus
Database: CORUM
Description: The formation of this complex could be one of the means by which SRF activity is deviated from proliferative to differentiating genes upon muscle cell terminal differentiation.
Functions: regulation of RNA biosynthetic process; regulation of transcription, DNA-templated; cell differentiation; muscle organ development
Purification: affinity chromatography technologies;  protein tri hybrid
Reference: PMID 8617811

Subunits (3):
- Srf (serum response factor): Serum response factor
- Tcf3 (transcription factor 3): Transcription factor E2-alpha
- Myog (myogenin): Myogenin
